Proposed biosynthetic pathway of the columbamides in M
Combining Mass Spectrometric Metabolic Profiling with Genomic Analysis: A Powerful Approach for Discovering Natural Products from Cyanobacteria. Karin Kleigrewe, et al. J Nat Prod. ;78(7):1671-1682. PMC4681511, F3

Proposed biosynthetic pathway of the columbamides in M. bouillonii PNG. AS: acyl synthetase, ACP: acyl carrier protein, Hal: halogenase, KS: β-ketoacyl-ACP synthase; AT: acyl transferase, DH: β-hydroxy-acyl-ACP dehydratase, KR: β-ketoacyl-ACP reductase, ER: enoyl reductase, C: condensation domain, A: adenylation domain, MT: methyltransferase, PCP: peptidyl carrier protein, R: Reductase, AcylT: Acyltransferase. Using multiple bioinformatic methods, the first DH domain in ColF appears to be absent and is therefore colored in light grey. As discussed in the text, the DH domain in the second PKS module of ColF is believed to provide this biochemical property.
